hsa-miR-6780a-5p
Mus musculus, miRTarBase

Content: experimentally tested microRNA to target interactions; genes are those of the organism named

Weak evidence from HITS-CLIP聽, PMID 24038734 (1):
Slc35e2
